MNXR156211: CDP-ethanolamine: diacylglycerol ethanolamine phosphotransferase (20:5(5Z,8Z,11Z,14Z,17Z)/20:5(5Z,8Z,11Z,14Z,17Z))

Reaction: 1,2-Diacyl-sn-glycerol(20:5(5Z,8Z,11Z,14Z,17Z)/20:5(5Z,8Z,11Z,14Z,17Z)) + CDP-ethanolamine = Phosphatidylethanolamine(20:5(5Z,8Z,11Z,14Z,17Z)/20:5(5Z,8Z,11Z,14Z,17Z)) + CMP
Not balanced or not checked.
Compounds:
- 1,2-Diacyl-sn-glycerol(20:5(5Z,8Z,11Z,14Z,17Z)/20:5(5Z,8Z,11Z,14Z,17Z)) (MNXM1091561; biggM:12dgr205n3)
- CDP-ethanolamine (MNXM1103456; chebi:57876), C11H19N4O11P2, charge -1, SMILES NC1=NC(=O)N([C@@H]2O[C@H](COP(=O)([O-])OP(=O)([O-])OCC[NH3+])[C@@H](O)[C@H]2O)C=C1
- Phosphatidylethanolamine(20:5(5Z,8Z,11Z,14Z,17Z)/20:5(5Z,8Z,11Z,14Z,17Z)) (MNXM1093898; biggM:pe205n3)
- CMP (MNXM1103302; chebi:60377), C9H12N3O8P, charge -2, SMILES NC1=NC(=O)N([C@@H]2O[C@H](COP(=O)([O-])[O-])[C@@H](O)[C@H]2O)C=C1

The same reaction in each source database:
- BiGG ETHAPT_EPA_EPA_c (CDP-ethanolamine: diacylglycerol ethanolamine phosphotransferase (20:5(5Z,8Z,11Z,14Z,17Z)/20:5(5Z,8Z,11Z,14Z,17Z))): CMP C9H12N3O8P + H+ + Phosphatidylethanolamine(20:5(5Z,8Z,11Z,14Z,17Z)/20:5(5Z,8Z,11Z,14Z,17Z)) = CDPethanolamine C11H19N4O11P2 + 1,2-Diacyl-sn-glycerol(20:5(5Z,8Z,11Z,14Z,17Z)/20:5(5Z,8Z,11Z,14Z,17Z))
